Ganglioside GQ1c
================

SwissLipids class SLM:000782046.
Synonyms: alpha-Neu5Ac-(2->3)-beta-Gal-(1->3)-beta-GalNAc-(1->4)-[alpha-Neu5Ac-(2->8)-alpha-Neu5Ac-(2->8)-alpha-Neu5Ac-(2->3)]-beta-Gal-(1->4)-beta-Glc-Cer(4-)
Parent class: Ganglioside
Formula: C74H114N6O55R2
SMILES: [C@@]1(O[C@]([C@@H]([C@H](C1)O)NC(C)=O)([C@@H]([C@H](O[C@]2(O[C@]([C@@H]([C@H](C2)O)NC(C)=O)([C@@H]([C@@H](CO)O[C@]3(O[C@]([C@@H]([C@H](C3)O)NC(C)=O)([C@@H]([C@@H](CO)O)O)[H])C(=O)[O-])O)[H])C(=O)[O-])CO)O)[H])(C([O-])=O)O[C@H]4[C@H]([C@H](O[C@H]([C@@H]4O)O[C@@H]5[C@H](O[C@@H](OC[C@@H]([C@@H](*)O)NC(=O)*)[C@@H]([C@H]5O)O)CO)CO)O[C@H]6[C@@H]([C@H]([C@@H](O)[C@H](O6)CO)O[C@H]7[C@@H]([C@@H](O[C@]8(O[C@]([C@@H]([C@H](C8)O)NC(C)=O)([C@@H]([C@H](O)CO)O)[H])C([O-])=O)[C@H]([C@H](O7)CO)O)O)NC(C)=O
ChEBI: CHEBI:90513
Subclasses: Ganglioside GQ1c (d18:1(4E)); Ganglioside GQ1c(d18:0); Ganglioside GQ1c(t18:0); Ganglioside GQ1c(d20:0); Ganglioside GQ1c(d20:1(4E))